6-Methylthioinosine-5'-monophosphate (cpd16419) in ModelSEED biochemistry

formula C11H13N4O7PS, charge -2, mass 377.0; SMILES CSc1ncnc2c1ncn2[C@@H]1O[C@H](COP(=O)([O-])[O-])[C@@H](O)[C@H]1O; InChIKey BMYFUCYXRGTQQL-IOSLPCCCSA-L

Synonyms: 6-Methylthiopurine 5'-monophosphate ribonucleotide

KEGG C16615

Formed in:
- PRPP + 6-Methylmercaptopurine <=> PPi + 6-Methylthioinosine-5'-monophosphate (rxn11766, EC 2.4.2.8)
- S-Adenosyl-L-methionine + 6-Thioinosine 5'-monophosphate <=> S-Adenosyl-homocysteine + 6-Methylthioinosine-5'-monophosphate (rxn11767, EC 2.1.1.67)
- PRPP + Thiopurine S-methylether <=> PPi + 6-Methylthioinosine-5'-monophosphate (rxn39892)